# Guided Entry of Tail Anchored Protein (GET)
Organism: Homo sapiens
Source: TCDB, family

Members (3):
CAMLG, GET1, GET3